Model for potential roles of SIRT7 in ribosome biogenesis
Sirtuin 7 Plays a Role in Ribosome Biogenesis and Protein Synthesis. Yuan-Chin Tsai, et al. Mol Cell Proteomics. 2014 Jan;13(1):73-83. PMC3879631, F6

Model for potential roles of SIRT7 in ribosome biogenesis. Role of SIRT7 in Pol I, Pol III, and mTOR. SIRT7 majorly localizes within nucleoli and forms multiple complexes with ribosomes, mTOR, and TFIIIC2. Both mTOR and SIRT7 can interact with TFIIIC2 to regulate Pol III transcription. The SIRT7–mTOR complex may regulate an autophagy pathway that affects cell growth and proliferation.

Text mining of the figure suggests these Homo sapiens genes: SIRT7, MTOR, MT-TA
